MNXR120923: reaction in the MetaNetX namespace

Reaction: diphosphate (MNXM11) + 12-ethyl-8-isobutylbacteriochlorophyll c (MNXM165523) = (2E,6E)-farnesyl diphosphate (MNXM1363833) + 12-ethyl-8-isobutylbacteriochlorophyllide c (MNXM163642) + H(+) (MNXM1)
Mass and charge balanced.
Compounds:
- diphosphate (MNXM11; chebi:33019), HO7P2, charge -3, SMILES [H]OP(=O)([O-])OP(=O)([O-])[O-]
- 12-ethyl-8-isobutylbacteriochlorophyll c (MNXM165523; metacycM:CPD-18865), C52H65MgN4O4, charge -1, SMILES CCC1=C2C(=O)[CH-]C3=C2N2C1=CC1=N4C(=CC5=C([C@@H](C)O)C(C)=C6C(C)=C7[C@@H](C)[C@H](CCC(=O)OC/C=C(\C)CC/C=C(\C)CCC=C(C)C)C3=N7~[Mg]2~4N56)C(C)=C1CC(C)C
- (2E,6E)-farnesyl diphosphate (MNXM1363833; chebi:175763), C15H25O7P2, charge -3, SMILES CC(C)=CCC/C(C)=C/CC/C(C)=C/COP(=O)([O-])OP(=O)([O-])[O-]
- 12-ethyl-8-isobutylbacteriochlorophyllide c (MNXM163642; metacycM:CPD-18862), C37H40MgN4O4, charge -2, SMILES CCC1=C2C(=O)[CH-]C3=C2N2C1=CC1=N4C(=CC5=C([C@@H](C)O)C(C)=C6C(C)=C7[C@@H](C)[C@H](CCC(=O)[O-])C3=N7~[Mg]2~4N56)C(C)=C1CC(C)C
- H(+) (MNXM1; mnx:PROTON), H, charge 1, SMILES [H+]
EC numbers: 2.5.1.bl

The same reaction in each source database:
- MetaCyc RXN-17448: 12-ethyl-8-isobutylbacteriochlorophyllide c + (2E,6E)-farnesyl diphosphate + H+ => 12-ethyl-8-isobutylbacteriochlorophyll c + diphosphate
